Olfr308 (MGI:MGI:3030142)
GO-CAM causal activity model. Organism: Mus musculus.

Annotated activities:
- Or6f1 acts causally upstream of or within sensory perception of smell [PMID 14611657]
- Or6f1 acts causally upstream of or within G protein-coupled receptor signaling pathway [PMID 14611657]
- Or6f1 has olfactory receptor activity [PMID 14611657]
Other statements:
- Or6f1 (located in membrane) [PMID 14611657]